MIR132 (Homo sapiens): relations recorded in Comparative Toxicogenomics Database
Gene-to-gene relations here were derived automatically, often by joining two papers through a shared chemical. They need not mean that one gene acts on the other.

MIR132 has its expression controlled by MECP2 [PMID 20711185].
MIR132 is affected by (-)-citrinin [PMID 30428381]; Arsenic Trioxide [PMID 22072212]; S-(1,2-dichlorovinyl)-L-cysteine [PMID 35811015]; Silver [PMID 26551752]; Vincristine [PMID 32505695]; all-trans-retinoic acid [PMID 23903816]; arsenite(3-) [PMID 22728250]; cocaine; doxorubicin [PMID 32505695]; hydrogen peroxide [PMID 26339600]; lipopolysaccharide [PMID 35811015]; morphine [PMID 20564181]; ochratoxin A [PMID 30428381, 30559759]; ozone [PMID 24771714]; sodium arsenite [PMID 34032870]; sporidesmin A [PMID 28193462].